Decreased, Renal ability to dilute urine
Key event 825, AOP-Wiki

Level of organisation: Organ
Component: process function (MI:0613), object kidney (UBERON:0002113), action decreased
Upstream events: Occurrence, Cytoplasmic vacuolization (Renal tubule); Occurrence, Cystic dilatation (renal tubule); Occurrence, Cytoplasmic vacuolization (podocyte)
Downstream events: Occurrence, Kidney toxicity
Taxa (evidence): Sprague-Dawley, human

Part of:
- Kidney dysfunction by decreased thyroid hormone (AOP 128, as key event)